# glutaryl-CoA:(acceptor) 2,3-oxidoreductase (non-decarboxylating)
KEGG reaction R05579

Equation
Glutaryl-CoA + Acceptor <=> Glutaconyl-1-CoA + Reduced acceptor

Compounds
- Acceptor (C00028)
- Reduced acceptor (C00030)
- Glutaryl-CoA (C00527, C26H42N7O19P3S)
- Glutaconyl-1-CoA (C02411, C26H40N7O19P3S)

Substrate-product pairs
- Glutaryl-CoA / Glutaconyl-1-CoA (RC00052)

Pathways
- Benzoate degradation (map00362)
- Metabolic pathways (map01100)
- Microbial metabolism in diverse environments (map01120)

Enzymes
- glutaryl-CoA dehydrogenase (acceptor) (EC 1.3.99.32)

Orthologs
- glutaryl-CoA dehydrogenase (non-decarboxylating) (acd, K16173)

Cross-references
- RHEA: 47423
